Potential mechanisms of TCM on the regulation of NO Signaling pathway TCM herbs alone and in combination can help restore NO homeostasis in the CVD and maintain “Yin-Yang” balance through reduction of Nitrate/nitrite and oxidation of L-arginine
Natural Product Nitric Oxide Chemistry: New Activity of Old Medicines. Hong Jiang, et al. Evid Based Complement Alternat Med. 2012;2012:873210. PMC3324039, Figure 2

Possible Homo sapiens genes, matched automatically to the figure's text: NOS2, NOS3, NOS1
